EC 5.6.2.1: DNA topoisomerase (BRENDA) (part 11 of 16)
Reaction: ATP-independent breakage of single-stranded DNA, followed by passage and rejoining

Protein in Leishmania donovani: Q8WQM6 (Q8WQM6: LdTOP1A gene; Q8WQM6: LdTOP1B gene) [Villa 2003]; studied in [Das 2004, Roy 2008, Reguera 2006, Diaz Gonzalez 2007, Das 2007, Das 2006, Ganguly 2009]; unicellular kinetoplastid protozoan parasite [Chaudhuri 2007]; D0EG00 (contains two topoisomerase III genes) [Banerjee 2011]
Natural substrates and products in Leishmania donovani: TopIIIbeta possesses a weak, ATP-independent relaxation activity towards negatively supercoiled DNA only [Banerjee 2011]
Substrates and products in Leishmania donovani: DNA binding and subunit interaction analysis of wild-type and mutant enzymes, overview [Ganguly 2009]; the active site tyrosine is located at the 327 position within a highly conserved GYISYPRTES sequence [Banerjee 2011]
Cofactors in Leishmania donovani: no requirement for ATP [Banerjee 2011]
Metals and ions in Leishmania donovani: Mg2+ [Ganguly 2009]; Mg2+ (TopIIIbeta shows strict dependence on magnesium) [Banerjee 2011]
Inhibitors (-) in Leishmania donovani: 3,3'-diindolylmethane ((DIM) novel DNA topoisomerase I poison, which is a class I noncompetitive inhibitor, strongly inhibits Leishmania donovani topoisomerase I and stabilizes topoisomerase I-DNA cleavable complex) [Roy 2008]; camptothecin (most widely studied inhibitor of type IB topoisomerase) [Roy 2008]; dihydrobetulinic acid (catalytic inhibitor of topoisomerase I, inhibits the suicidal cleavage reaction) [Roy 2008]; 5,7-dioxo-5,6,7,13-tetrahydro-12H-indolo[2,3-a]pyrrolo[3,4-c]carbazol-12-yl D-allopyranoside (dideschlororebeccamycin, RM762, indolocarbazole derivative) [Reguera 2006]; arciriaflavin A (RM62, indolocarbazole derivative) [Reguera 2006]; Berberine (a polyheterocyclic class I topoisomerase inhibitor with a structure resembling the intercalant drug benzo[a]acridine. Several berberine analogues tested) [Reguera 2006]; camptothecin (class I topoisomerase poison. Pentacyclic natural alkaloid produced by the plant Camptotheca accuminata) [Reguera 2006]; dihydrobetulinic acid (DHBA inhibits by preventing enzyme DNA binary complex formation. Inhibits also topoisomerase II) [Reguera 2006]; diospyrin (naphthoquinone derivative) [Reguera 2006]; intercalation of indolocarbazole drugs in the DNA molecule is reinforced by the existance of the sugar moiety, which helps to stabilize the insertion complex by binding with the major groove of the ternary duplex DNA. The presence of chlorine atoms disminishes topoisomerase I inhibition [Reguera 2006]; rebeccamycin (REB, indolocarbazole derivative) [Reguera 2006]; camptothecin (Wild type and mutant sensitivity to camptothecin is determined in DNA cleavage assays. In vivo sensitivity to camptothecin also measured) [Diaz Gonzalez 2007]; trapping of the covalent complex between LdTop1 and DNA by camptothecin resides in a pentapeptide placed upwards Arg-180, increases the sensitivity to the poison [Diaz Gonzalez 2007]; camptothecin (Effect of CPT on the relaxation activity and equilibrium cleavage activity of fused topoisomerase I variants) [Das 2007]; 2-pyridyl-1H-anthra[1,2-d]imidazole-6,11-dione (The hypochromicity observed on DNA addition is too low for determination of binding constants) [Chaudhuri 2007]; 3-pyridyl-1H-anthra[1,2-d]imidazole-6,11-dione (The hypochromicity observed on DNA addition is too low for determination of binding constants) [Chaudhuri 2007]; 4-[(3-(1-imidazolyl))propyloxy]phenyl-1H-anthra[1,2-d]imidazole-6,11-dione (shows strong DNA binding) [Chaudhuri 2007]
Inhibitors (-) in Leishmania donovani: 4-[(3-(1-tetrazolyl))propoxy]phenyl-1H-anthra[1,2-d]imidazole-6,11-dione (shows weak DNA binding) [Chaudhuri 2007]; 4-[(3-(4-(2-hydroxyethyl)-1-piperazinyl))propyloxy]phenyl-1H-anthra[1,2-d]imidazole-6,11-dione (shows strong DNA binding) [Chaudhuri 2007]; 4-[(3-(4-methyl-1-piperazinyl))propyloxy]phenyl-1H-anthra-[1,2-d]imidazole-6,11-dione (shows strong DNA binding) [Chaudhuri 2007]; 4-[(3-(4-morpholinyl))propyloxy]phenyl-1H-anthra[1,2-d]imidazole-6,11-dione (shows weak DNA binding) [Chaudhuri 2007]; 4-[(3-diethylamino)propyloxy]phenyl-1H-anthra[1,2-d]imidazole-6,11-dione (shows strong DNA binding) [Chaudhuri 2007]; 4-[(3-dimethylamino)propyloxy]phenyl-1H-anthra[1,2-d]imidazole-6,11-dione (shows strong DNA binding) [Chaudhuri 2007]; camptothecin (well-known topo I poison) [Chaudhuri 2007]; Novel series of anthra[1,2-d]imidazole-6,11-dione derivatives, benzimidazole and anthraquinone derivatives are known topoisomerase inhibitors, synthesized nine imidazole-fused anthraquinone derivatives. The inhibition activity of the drugs is compared to that of the standard topo I poison cpt. Compounds with tetrazole, imidazole, or morpholine side chains exhibit potent inhibition activity against the parasitic enzyme, with activity significantly higher than that shown by camptothecin [Chaudhuri 2007]; baicalein ((5,6,7-trihydroxyflavone), naturally occurring flavone, isolated from the stem-bark of Oroxylum indicum, binds to the free enzyme and also intercalates into the DNA at a very high concentration (300 mM) without binding to the minor grove) [Das 2006]; camptothecin (the best characterized topoisomerase IB inhibitor. Ability of the naturally occurring flavones to stabilize the covalent topoisomerase IDNA complex in vitro and in living cells is similar to that of the known topoisomerase I inhibitor camptothecin (CPT)) [Das 2006]; dihydrobetulinic acid (DHBA, pentacyclic triterpenoid and catalytic inhibitor of both topoisomerases I and II that antagonizes camptothecin-induced cleavage, do not induce the formation of SDS-K+ precipitable complex, when Leishmania donovani cells incubated for 3 h with the compound) [Das 2006]; luteolin (naturally occurring flavone, binds to the free enzyme and also intercalates into the DNA at a very high concentration (300 mM) without binding to the minor grove) [Das 2006]; Comparisons of topoisomerase I-mediated DNA cleavage induced by flavones and camptothecin. The rates of stabilization of cleavable complex by the flavones are 2-to 3fold reduced compared with that of camptothecin. Analysis of drug induced covalent topoisomerase IDNA complex formation in Leishmania donovani promastigotes by KCl-SDS precipitation assay. Treatment of the cells with baicalein, luteolin and quercetin for 5 h significantly increases the SDS-K+ precipitable complex compared with the untreated control cells. Relief of inhibition on dilution suggests that the selected flavones are acting reversibly against topoisomerase I. Fluorescence spectroscopy used to check directly the binding of luteolin, baicalein and quercetin to the enzyme (LdTOP1LS). Fluorescence titration data reveal that these selected flavones interact with free enzyme and perhaps explain for stronger inhibition in the enzymedrug pre-incubation experiments. Ability of the selected flavones to displace ethidium bromide from DNA is determined by a fluorescence emission assay. Effect of flavones on single turnover cleavage and religation activity measured, interaction of these flavones with enzyme during trans-esterification reaction with DNA is a pre-requirement for the stabilization of topoisomerase I-cleavable complex and subsequently inhibiting the religation step [Das 2006]
Inhibitors (-) in Leishmania donovani: quercetin (naturally occurring flavone, binds to the free enzyme and also intercalates into the DNA at a very high concentration (300 mM) without binding to the minor grove) [Das 2006]
IC50 in Leishmania donovani: 0.0012 mM for 3,3'-diindolylmethane (potent inhibitor of Leishmania donovani topoisomerase I) [Roy 2008]; 0.0015 mM for baicalein (LdTOP1LS pre-incubated separately with different concentrations for 5 min at 37°C in relaxation buffer followed by addition of pBluescript(SK+) DNA and further incubated for 15 min at 37°C) [Das 2006]; 0.0025 mM for luteolin (LdTOP1LS pre-incubated separately with different concentrations for 5 min at 37°C in relaxation buffer followed by addition of pBluescript(SK+) DNA and further incubated for 15 min at 37°C) [Das 2006]; 0.0055 mM for quercetin (LdTOP1LS pre-incubated separately with different concentrations for 5 min at 37°C in relaxation buffer followed by addition of pBluescript(SK+) DNA and further incubated for 15 min at 37°C) [Das 2006]; 0.009 mM for baicalein (Quantitative representation of enzyme inhibition in the presence of flavones in relaxation experiments) [Das 2006]; 0.014 mM for luteolin (Quantitative representation of enzyme inhibition in the presence of flavones in relaxation experiments) [Das 2006]; 0.017 mM for quercetin (Quantitative representation of enzyme inhibition in the presence of flavones in relaxation experiments) [Das 2006]
Function in Leishmania donovani: evolution (genes encoding topoisomerase III enzymes are highly conserved in evolution from bacteria to human) [Banerjee 2011]; malfunction (the phenotypic consequences of loss of topoisomerase III function are generally quite severe) [Banerjee 2011]; LdTopIIIbeta suppresses the yeast top3DELTA slow-growth phenotype. The C-terminal domain of LdTopIIIbeta is essential for in vivo complementation [Banerjee 2011]
Localisation in Leishmania donovani: kinetoplast [Das 2004]; nucleus [Das 2004]; kinetoplast (LdTopIIIbeta protein localized both inside the nucleus and kinetoplast of the parasites) [Banerjee 2011]; nucleus (LdTopIIIbeta protein localized both inside the nucleus and kinetoplast of the parasites) [Banerjee 2011]
Source tissue in Leishmania donovani: promastigote [Banerjee 2011]
Variants in Leishmania donovani: G185R/D325E (highly camptothecin-resistant with two substitutions in the core domain of the protein) [Reguera 2006]; delta 175-262 (N-terminal truncation performed on LdTop1S subunits) [Diaz Gonzalez 2007]; delta 180-262 (N-terminal truncation performed on LdTop1S subunits) [Diaz Gonzalez 2007]; delta 182-262 (N-terminal truncation performed on LdTop1S subunits) [Diaz Gonzalez 2007]; delta 200-262 (N-terminal truncation performed on LdTop1S subunits) [Diaz Gonzalez 2007]; delta 210-262 (N-terminal truncation performed on LdTop1S subunits) [Diaz Gonzalez 2007]; H453A (Very little relaxing activity detectable, activity of the H453A protein to be more than 100fold reduced compared with that of LdTOPIL-fus-S) [Das 2007]; H453Q (Lower activity than LdTOPIL-fus-S, failing to completely relax the supercoiled DNA even after 40 min) [Das 2007]; in vitro gene fusion of Leishmania bisubunit topoisomerase I into a single ORF encoding a new monomeric topoisomerase I (LdTOPIL-fus-S), N-terminal truncation mutant (1210 amino acids) of the small subunit, when fused to the intact large subunit [LdTOPIL-fus-D(1210)S], shows reduced topoisomerase I activity and camptothecin sensitivity in comparison to LdTOPIL-fus-S experiments in which Leishmania bisubunit topoisomerase I large subunit (LdTOPIL) and small subunit (LdTOPIS) genes are fused into a single ORF encoding a new topoisomerase I (LdTOPIL-fus-S), suicidal cleavage activity and religation activity of LdTOPIL-fus-S and its mutant variants [Das 2007]; delta 39-635 (in contrast to camptothecin, baicalein and luteolin fail to inhibit the religation step when the drugs are added to pre-formed enzyme substrate binary complex. This differential mechanism to induce the stabilization of cleavable complex with topoisomerase I and DNA by these selected flavones and camptothecin result in investigations of the effect of baicalein and luteolin on camptothecin-resistant mutant enzyme LdTOP1D39LS lacking 139 amino acids of the large subunit) [Das 2006]; Leishmania donovani strain Ld160CPTR camptothecin-resistant Leishmania donovani strain. The camptothecin-resistant strain reached a resistance level of 32fold over the wild-type Leishmania donovani AG83 strain. Baicalein and luteolin show inhibition of relaxation activity up to 60% at 30 mM concentration compared with that of camptothecin, where no inhibition of relaxationactivity is observed [Das 2006]; K352A (site-directed mutagenesis, the mutant shows highly reduced relaxation activity compared to wild-type enzyme, the cleavage religation equilibrium is shifted towards the cleavage) [Ganguly 2009]
Variants in Leishmania donovani: K352R (site-directed mutagenesis, the mutant shows highly reduced relaxation activity compared to wild-type enzyme, the cleavage religation equilibrium is shifted towards the cleavage) [Ganguly 2009]; R314K (site-directed mutagenesis, the mutant shows onyl slightly affected relaxation activity and only a slightly slower rate of cleavage compared to wild-type enzyme) [Ganguly 2009]; Y327F (site-directed mutagenesis, the active site mutant construct cannot suppress the slow-growth of top3 mutant Saccharomyces cerevisiae) [Banerjee 2011]
Subunits in Leishmania donovani: dimer (1 * 29000 + 1 * 73000, LdTOP1L (large subunit) and LdTOP1S (small subunit) form a direct 1:1 heterodimer complex through protein-protein interaction, SDS-PAGE) [Das 2004]; heterodimer (DNA topoisomerase I of kinetoplastid protozoan parasite Leishmania donovani is an unusual bi-subunit enzyme. To find out the differential affinity of 3,3-diindolylmethane towards the large subunit (LdTOP1L) and small subunit (LdTOP1S) of Leishmania donovani topoisomerase I, performed the binding of individual subunits with 3,3-diindolylmethane by equilibrium dialysis experiment) [Roy 2008]; heterodimer (the genes encoding each protein subunit are located on different chromosomes) [Reguera 2006]; heterodimer (unique heterodimeric DNA topoisomerase IB, consists of a large subunit (LdTop1L), which contains the non-conserved N-terminal end and a phylogenetically conserved core domain, and of a small subunit (LdTop1S) which harbours the C-terminal region with a characteristic tyrosine residue in the active site) [Diaz Gonzalez 2007]; important role by part of the N-terminal extension of the small subunit of DNA topoisomerase I, contribute with a main portion of the linker domain of this enzyme [Diaz Gonzalez 2007]; monomer (the kinetoplastid family (Trypanosoma and Leishmania) possess an unusual bisubunit topoisomerase I. In vitro gene fusion of Leishmania bisubunit topoisomerase I into a single ORF encoding a new monomeric topoisomerase I (LdTOPIL-fus-S). This unusual structure of DNA topoisomerase I may provide a missing link in the evolution of type IB enzymes. LdTOPIL-fus-S fusion protein is a functional topoisomerase I. DNA-binding assays shown) [Das 2007]; heterodimer (Leishmania donovani topoisomerase I is an unusual bi-subunit enzyme where the core DNA binding domain and the catalytic domain harboring the consensus SKXXY motif lie in separate subunits. The two subunits (LdTOP1L and LdTOP1S) are synthesized by two different genes, which associate with each other through proteinprotein interaction to form an active heterodimeric topoisomerase I within the parasite) [Das 2006]; dimer [Ganguly 2009]; three-dimensional ribbon structure of LdTopIIIbeta generated based on the crystal structure of Escherichia coli topo isomerase III, overview [Banerjee 2011]
Molecular weight in Leishmania donovani: 29000 Da (1 * 29000 + 1 * 73000, LdTOP1L (large subunit) and LdTOP1S (small subunit) form a direct 1:1 heterodimer complex through protein-protein interaction, SDS-PAGE) [Das 2004]; 73000 Da (1 * 29000 + 1 * 73000, LdTOP1L (large subunit) and LdTOP1S (small subunit) form a direct 1:1 heterodimer complex through protein-protein interaction, SDS-PAGE) [Das 2004]; 28000 Da (small subunit LdTOPIB, on chromosome 4, encoding for a 262-amino acid polypeptide. The small subunit contains SKXXY motif placed at the C-terminal domain of all type I DNA topoisomerases, which conserves the tyrosine residue that plays a role in DNA cleavage) [Reguera 2006]; 73000 Da (large subunit LdTOPIA, on chromosome 34, encoding for a 636-amino acid polypeptide) [Reguera 2006]; 28000 Da (Two different subunits, small protein of 28000 (LdTop1S)) [Diaz Gonzalez 2007]; 73000 Da (Two different subunits, large protein of 73000 (LdTop1L)) [Diaz Gonzalez 2007]; 29000 Da (smaller catalytic subunit with the active site residue) [Das 2007]; 73000 Da (full-length larger subunit as the core DNA-binding subunit with the conserved catalytic His at position 453) [Das 2007]; 79000 Da (N-terminal truncated small subunit (amino acids 211262) fuse to intact large subunit to generate an ORF, LdTOPIL-fus-D(1210)S) [Das 2007]; 102000 Da (Leishmania bisubunit topoisomerase I fusion construct, LdTOPIL and LdTOPIS and the deduced amino acid sequences of the fusion regions) [Das 2007]; 102000 Da (point mutations generate at the His453 position of the LdTOPIL-fus-S gene to H453A and H453Q) [Das 2007]; 102000 Da (reverse fusion construct of Leishmania bisubunit topoisomerase I, LdTOPIS and LdTOPIL and the deduced amino acid sequences of the fusion regions) [Das 2007]
pH optimum in Leishmania donovani: 7.5 (assay at) [Ganguly 2009]
pH range in Leishmania donovani: 6-9.5 (cleavage rates of both LdTOPIL-fus-S and the H453Q mutant LdTOPIL-fus-S proteins at the following pH values: 6.0, 6.5, 7.0, 7.5, 8.0, 8.5, and 9.5 measured. Effect of pH on suicide cleavage rate for LdTOPIL-fus-S and H632Q mutants of LdTOPIL-fus-S proteins) [Das 2007]
Temperature optimum in Leishmania donovani: 37 °C (assay at) [Ganguly 2009]
Cloning in Leishmania donovani: DNA topoisomerase I activity is detected only when both genes LdTOP1A and LdTOP1B are coexpressed in a yeast expression system, LdTOP1A and LdTOP1B are located on different chromosomes [Villa 2003]; overexpression in Escherichia coli BL21(DE3) [Das 2004]; Escherichia coli BL21 (DE3) [Roy 2008]; Heterologous co-expression of LdTop1L and LdTop1S in a topoisomerase I deficient Saccharomyces cerevisiae strain (EKY3, MBY3), reconstitutes a fully functional enzyme which can be used for structural studies. Purified fragments of N-terminal truncation are used to transform XL-1Blue Escherichia coli [Diaz Gonzalez 2007]; overexpressed in Escherichia coli [Das 2007]; expressed in Escherichia coli BL21(DE3)pLysS cells [Das 2006]; expression of His-tagged wild-type and mutant enzymes in Escherichia coli strain BL21(DE3) [Ganguly 2009]; two genes encoded in ORFs LmjF28.1780 and LmjF36.3200, DNA and amino acid sequence determination and analysis, sequence comparisons. TopIIIbeta subcloning in Escherichia coli DH5alpha, expression in Escherichia coli strain BL21 and in Saccharomyces cerevisiae strain W5909-3B. Expression of C-terminal-GFP-tagged full length LdTopIII? protein in Leishmania donovani promastigotes. LdTopIIIbeta suppresses the yeast top3DELTA slow-growth phenotype [Banerjee 2011]
Purification in Leishmania donovani: SDS-PAGE [Diaz Gonzalez 2007]; Protein constructs. Structure of recombinant Leishmania donovani topoisomerase I proteins [Das 2007]; Ni2+-NTA agarose column followed by phosphocellulose column. Concentrations of purified proteins quantified by Bradford reaction [Das 2006]; recombinant His-tagged wild-type and mutant enzymes from Escherichia coli strain BL21(DE3) by nickel affinity chromatography [Ganguly 2009]
Application in Leishmania donovani: drug development (3,3-diindolylmethane is a novel Leishmania donovani topoisomerase I poison which acts as a noncompetitive inhibitor. So this intriguing dietary component might be exploited for therapeutic development against leishmaniasis) [Roy 2008]; drug development (DNA topoisomerase I is a potential target for chemotherapy) [Reguera 2006]; drug development (DNA topoisomerase I is an important cellular target in drug discovery) [Diaz Gonzalez 2007]; drug development (to identify new molecular targets for antiparasitic drugs, attention focuses on DNA topoisomerases) [Chaudhuri 2007]
Names used in Leishmania donovani: LdTOP1L (large subunit) [Das 2004]; LdTOP1S (small subunit) [Das 2004]; bi-subunit topoisomerase I [Roy 2008, Das 2006]; DNA topoisomerase [Roy 2008]; LdTOP1LS [Roy 2008, Das 2006]; Topoisomerase I [Roy 2008, Das 2007, Chaudhuri 2007, Das 2006, Ganguly 2009]; DNA topoisomerase I [Reguera 2006, Diaz Gonzalez 2007]; LdTop1 [Diaz Gonzalez 2007]; Topo I [Chaudhuri 2007]; Type I DNA topoisomerase [Das 2006]; LdTopIIIbeta [Banerjee 2011]; type IA topoisomerase [Banerjee 2011]

Protein in Mycobacterium tuberculosis: Erdman strain [Yang 1996]; studied in [Annamalai 2009, Narula 2010, Huang 2010, Tan 2016]; topA (P9WG49) (gene MtbTopA or Rv3646) [Yang 2011]; topA (A5U8X0) [Godbole 2012]; topA (P9WG49) [Garcia 2018]
Natural substrates and products in Mycobacterium tuberculosis: the mycobacterial topoisomerase I physically interacts with its ribokinase both in vitro and in vivo with opposite effects on their respective function, overview. Interaction analysis, overview [Yang 2011]; topoisomerase I shows a negative interplay between MazF protein Rv1495. Through its C-terminal domain, MtbTopA physically interacts with and inhibits the mRNA cleavage activity of Rv1495, overview. Rv1495, in turn, inhibits the DNA cleavage activity of MtbTopA as well as its function of relaxation of supercoiled DNA [Huang 2010]
Substrates and products in Mycobacterium tuberculosis: supercoiled DNA -> relaxed closed circular DNA (relaxation) [Yang 1996]; supercoiled DNA -> relaxed closed circular DNA (negatively supercoiled DNA) [Yang 1996]; mapping cleavage sites on single-stranded DNA substrate Mtop with length of 216 bases amplified from topA gene of Mycobacterium tuberculosis, substrate is negatively supercoiled DNA [Annamalai 2009]; substrate is supercoiled plasmid DNA [Yang 2011]; structure-function analysis of MtTOP1, overview [Narula 2010]; enzyme activity on relaxation of supercoiled pUC18 DNA or on 5' end labeled oligonucleotides having the strong topoisomerase I site, the enzyme cleaves DNA at preferred sites in a pattern similar to its ortholog from Mycobacterium smegmatis [Godbole 2012]; supercoiled pBAD/Thio plasmid DNA -> relaxced pBAD/Thio plasmid DNA [Tan 2016]; 5'-biotin-labeled 32-mer oligonucleotide -> ? (for the cleavage assay, a 5'-biotin-labeled 32-mer oligonucleotide (5'-CAGTGAGCGAGCTTCCGCTTGACATCCCAATA-3'), which contains the strong topoisomerase site of mycobacterial TopoI, is used as substrate leading to a 19-mer product) [Garcia 2018]; supercoiled plasmid pBR322 -> ? (relaxation reaction in vitro) [Garcia 2018]
Cofactors in Mycobacterium tuberculosis: no ATP required [Annamalai 2009]
Metals and ions in Mycobacterium tuberculosis: Mg2+ (required) [Yang 1996]; Mg2+ (required for DNA substrate relaxation, optimal at 5-12.5 mM) [Annamalai 2009]; Mg2+ (the DNA cleavage activity of MtTOP1-G116 S is Mg2+-dependent) [Narula 2010]; Mg2+ (required, acidic residues D111 and E115 are involved in Mg2+ coordination) [Godbole 2012]
Inhibitors (-) in Mycobacterium tuberculosis: spermidine [Yang 1996]; Rv2436 (inhibits the TopA activity on supercoiled DNA. The ribokinase, encoded by gene Rv2436, acts as a netaive regulator of TopA activity) [Yang 2011]; Rv1495 (inhibits the DNA cleavage activity of MtbTopA as well as its function of relaxation of supercoiled DNA. An N-terminus fragment of Rv1495, designated Rv1495-N(29-56), lost mRNA cleavage activity, but retained a significant physical interaction and inhibitory effect on TopA proteins, overview. No DNA-binding activity is seen with Rv1495, even at a high protein concentration) [Huang 2010]; oligonucleotides containing the specific recognition sequence inhibit the activity of the enzyme, as well as the monoclonal antibody 2F3G4, developed against MstopoI inhibited the relaxation activity of the enzyme. No inhibition with non-specific oligonucleotides [Godbole 2012]; boldine-derived alkaloids inhibit the activity of DNA topoisomerase I and growth of Mycobacterium tuberculosis [Garcia 2018]; N-methyl-seconeolitsine (NSCN, targets DNA topoisomerase I enzyme and inhibits growth of Streptococcus pneumoniae) [Garcia 2018]; seconeolitsine (SCN, targets DNA topoisomerase I enzyme and inhibits growth of Streptococcus pneumoniae) [Garcia 2018]
IC50 in Mycobacterium tuberculosis: 0.0056 mM for N-methyl-seconeolitsine (pH 8.0, 37°C, recombinant enzyme) [Garcia 2018]; 0.0084 mM for seconeolitsine (pH 8.0, 37°C, recombinant enzyme) [Garcia 2018]
Function in Mycobacterium tuberculosis: metabolism (the mycobacterial topoisomerase I physically interacts with its ribokinase both in vitro and in vivo with opposite effects on their respective function, overview. While the interaction between the two proteins inhibits the ability of TopA to relax supercoiled DNA, it stimulates ribokinase activity as a regulatory strategy for efficient utilization of D-ribose) [Yang 2011]; malfunction (accumulation of cleavage complex formed by inactivated MtTOP1 is lethal for the cell) [Narula 2010]; the TOPRIM motif DxDxxG is strictly conserved in type IA topoisomerase sequences and plays an essential role for divalent ion coordination and cleavage-religation of DNA during catalysis [Narula 2010]
Variants in Mycobacterium tuberculosis: the His6 tagged-MtbTopA protein is immobilized on an NTA chip. When an increasing amount of GST tagged-Rv2436 protein pass over the chip, they cause a substantial response, overview [Yang 2011]; D111N (site-directed mutagenesis, the mutation is lethal for the host) [Narula 2010]; G116S (site-directed mutagenesis, MtTOP1 TOPRIM motif mutation, the mutation inhibits DNA religation. The DNA cleavage activity of MtTOP1-G116 S is Mg2+-dependent) [Narula 2010]; H139C (site-directed mutagenesis, the mutant can be labeled with fluorophores with no significant loss of relaxation activity, the mutant complements the temperature sensitive topA function of Escherichia coli strain AS17) [Narula 2010]; K524C (site-directed mutagenesis, the mutant can be labeled with fluorophores with no significant loss of relaxation activity, the mutant complements the temperature sensitive topA function of Escherichia coli strain AS17) [Narula 2010]; L170C (site-directed mutagenesis, the mutant can be labeled with fluorophores with no significant loss of relaxation activity, the mutant complements the temperature sensitive topA function of Escherichia coli strain AS17) [Narula 2010]; T142C (site-directed mutagenesis, the mutant can be labeled with fluorophores with no significant loss of relaxation activity, the mutant complements the temperature sensitive topA function of Escherichia coli strain AS17) [Narula 2010]; Y174C (site-directed mutagenesis, the mutant can be labeled with fluorophores with no significant loss of relaxation activity, the mutant complements the temperature sensitive topA function of Escherichia coli strain AS17) [Narula 2010]; D111A (site-directed mutagenesis, mutation of the Mg2+-binding residue affects DNA relaxation activity, mutant D111A is dependent on Mg2+ for DNA cleavage and is compromised in religation) [Godbole 2012]; D113A (site-directed mutagenesis) [Godbole 2012]; E115A (site-directed mutagenesis, mutation of the Mg2+-binding residue affects DNA relaxation activity, the mutant is compromised in religation) [Godbole 2012]
Subunits in Mycobacterium tuberculosis: x * 99353, calculation from nucleotide sequence [Yang 1996]; structure-function analysis of MtTOP1, overview [Narula 2010]
Molecular weight in Mycobacterium tuberculosis: 99353 Da (x * 99353, calculation from nucleotide sequence) [Yang 1996]; 100000 Da (about, recombinant His6-tagged enzyme, gel filtration) [Garcia 2018]
pH optimum in Mycobacterium tuberculosis: 8 (DNA relaxation assay at) [Annamalai 2009]; 7.8 (assay at) [Yang 2011, Huang 2010]; 8 (assay at) [Godbole 2012, Garcia 2018]
Temperature optimum in Mycobacterium tuberculosis: 37 °C (DNA relaxation assay at) [Annamalai 2009]; 37 °C (assay at) [Yang 2011, Huang 2010, Godbole 2012]; 30 °C (cleavage assay at) [Garcia 2018]; 37 °C (relaxation assay at) [Garcia 2018]
Crystal structure in Mycobacterium tuberculosis: sitting drop vapor diffusion method, using 0.2 M ammonium sulfate, 0.1 M Tris-HCl pH 8.5, and 25% (w/v) PEG3350 [Tan 2016]
Cloning in Mycobacterium tuberculosis: expression in Escherichia coli [Yang 1996]; expression of the soluble His6-tagged enzyme in Escherichia coli strain BL21 (DE3) [Annamalai 2009]; gene MtbTopA, co-expression with gene Rv2436, encoding a ribokinase of Mycobacterium tuberculosis, in Escherichia coli strain BL21. Interaction analysis using the two-hybrid system [Yang 2011]; plasmid-encoded recombinant MtTOP1 can complement the temperature sensitive topA function of Escherichia coli strain AS17 for growth at 42°C. The relaxation activity of recombinant wild-type MtTOP1 is functional in Escherichia coli. No complementation from the Y342A or G116S MtTOP1 mutants, but by mutant H139C, L170C, Y174C, T142C, and K524C. Overexpression of MtTOP1 mutant G116S leads to accumulation of cleavage complex formed by MtTOP1 in Escherichia coli [Narula 2010]; expression of His-tagged TopA in Escherichia coli strain BL21 [Huang 2010]; overexpression of wild-type and mutant His-tagged and non-tagged enzymes in Escherichia coli strain BL21(DE3) [Godbole 2012]; expressed in Escherichia coli T7 Express Crystal cells [Tan 2016]; gene topA, DNA and amino acid sequence determination and analysis, recombinant expression of His6-tagged enzyme in Escherichia coli strain XL-1 [Garcia 2018]
Purification in Mycobacterium tuberculosis: His6-tagged recombinant enzyme from Escherichia coli strain BL21 (DE3) by nickel affinity chromatography, cleavage and elimination of the His-tag [Annamalai 2009]; recombinant nontagged enzyme from Escherichia coli strain BL21 by ammonium sulfate fractionation, dialysis, and heparin affinity chromatography, recombinant wild-type and mutant His-tagged enzymes from Escherichia coli strain BL21(DE3) by ammonium sulfate fractionation, dialysis, and nickel affinity chromatography, native enzyme from Mycobacterium tuberculosis strain H37Ra [Godbole 2012]; Ni Sepharose 6 column chromatography and single-stranded DNA cellulose column chromatography [Tan 2016]; recombinant His-tagged enzyme from Escherichia coli by nickel affinity chromatography and dialysis [Garcia 2018]
Application in Mycobacterium tuberculosis: drug development (the enzyme is an attractive target for discovery of novel tuberculosis drugs that act by enhancing the accumulation of the topoisomerase-DNA cleavage product) [Annamalai 2009]; analysis (the absence of cysteine residues in MtTOP1 makes it an attractive system for introduction of potentially informative chemical or spectroscopic probes at specific positions via cysteine mutagenesis. Such probes could be useful for development of high throughput screening assays and can be utilized for fluorescence probe incorporation and fluorescence resonance energy transfer measurement with fluorophore-labeled oligonucleotide substrate) [Narula 2010]
Names used in Mycobacterium tuberculosis: DNA topoisomerase I [Annamalai 2009, Huang 2010, Godbole 2012, Tan 2016, Garcia 2018]; TopA [Yang 2011, Garcia 2018]; Topoisomerase I [Yang 2011, Narula 2010]; MtTOP1 [Narula 2010]; MtbTopA [Huang 2010]; MttopoI [Godbole 2012]; Top1 [Tan 2016]; MtbTopoI [Garcia 2018]; Rv3646c (locus name) [Garcia 2018]; topoI [Garcia 2018]

References:
[Yang 1996] Yang, F.; Lu, G.; Rubin, H. Cloning, expression, purification and characterization of DNA topoisomerase I of Mycobacterium tuberculosis (1996), Gene, 178, 63-69.
[Villa 2003] Villa, H.; Otero Marcos, A.R.; Reguera, R.M.; Balana-Fouce, R.; Garcia-Estrada, C.; Perez-Pertejo, Y.; Tekwani, B.L.; Myler, P.J.; Stuart, K.D.; Bjornsti, M.A.; Ordonez, D. A novel active DNA topoisomerase I in Leishmania donovani (2003), J. Biol. Chem., 278, 3521-3526.
[Das 2004] Das, B.B.; Sen, N.; Ganguly, A.; Majumder, H.K. Reconstitution and functional characterization of the unusual bi-subunit type I DNA topoisomerase from Leishmania donovani (2004), FEBS Lett., 565, 81-88.
[Roy 2008] Roy, A.; Das, B.B.; Ganguly, A.; Bosedasgupta, S.; Khalkho, N.V.; Pal, C.; Dey, S.; Giri, V.S.; Jaisankar, P.; Dey, S.; Majumder, H.K. An insight into the mechanism of inhibition of unusual bi-subunit topoisomerase I from Leishmania donovani by 3,3-diindolylmethane, a novel DNA topoisomerase I poison with a strong binding affinity to enzyme (2008), Biochem. J., 409, 611-622.
[Reguera 2006] Reguera, R.M.; Redondo, C.M.; Gutierrez de Prado, R.; Perez-Pertejo, Y.; Balana-Fouce, R. DNA topoisomerase I from parasitic protozoa: a potential target for chemotherapy (2006), Biochim. Biophys. Acta, 1759, 117-131.
[Diaz Gonzalez 2007] Diaz Gonzalez, R.; Perez Pertejo, Y.; Redondo, C.M.; Pommier, Y.; Balana-Fouce, R.; Reguera, R.M. Structural insights on the small subunit of DNA topoisomerase I from the unicellular parasite Leishmania donovani (2007), Biochimie, 89, 1517-1527.
[Das 2007] Das, B.B.; Bose Dasgupta, S.; Ganguly, A.; Mazumder, S.; Roy, A.; Majumder, H.K. Leishmania donovani bisubunit topoisomerase I gene fusion leads to an active enzyme with conserved type IB enzyme function (2007), FEBS J., 274, 150-163.
[Chaudhuri 2007] Chaudhuri, P.; Majumder, H.K.; Bhattacharya, S. Synthesis, DNA binding, and Leishmania topoisomerase inhibition activities of a novel series of anthra[1,2-d]imidazole-6,11-dione derivatives (2007), J. Med. Chem., 50, 2536-2540.
[Das 2006] Das, B.B.; Sen, N.; Roy, A.; Dasgupta, S.B.; Ganguly, A.; Mohanta, B.C.; Dinda, B.; Majumder, H.K. Differential induction of Leishmania donovani bi-subunit topoisomerase I-DNA cleavage complex by selected flavones and camptothecin: activity of flavones against camptothecin-resistant topoisomerase I (2006), Nucleic Acids Res., 34, 1121-1132.
[Annamalai 2009] Annamalai, T.; Dani, N.; Cheng, B.; Tse-Dinh, Y.C. Analysis of DNA relaxation and cleavage activities of recombinant Mycobacterium tuberculosis DNA topoisomerase I from a new expression and purification protocol (2009), BMC Biochem., 10, 18.
[Ganguly 2009] Ganguly, A.; Sengupta, S.; Bosedasgupta, S.; Roy, A.; Majumder, H.K. Mutational studies reveal lysine 352 on the large subunit is indispensable for catalytic activity of bi-subunit topoisomerase I from Leishmania donovani (2009), Mol. Biochem. Parasitol., 165, 57-66.
[Yang 2011] Yang, Q.; Liu, Y.; Huang, F.; He, Z.G. Physical and functional interaction between D-ribokinase and topoisomerase I has opposite effects on their respective activity in Mycobacterium smegmatis and Mycobacterium tuberculosis (2011), Arch. Biochem. Biophys., 512, 135-142.
[Narula 2010] Narula, G.; Becker, J.; Cheng, B.; Dani, N.; Abrenica, M.V.; Tse-Dinh, Y.C. The DNA relaxation activity and covalent complex accumulation of Mycobacterium tuberculosis topoisomerase I can be assayed in Escherichia coli: application for identification of potential FRET-dye labeling sites (2010), BMC Biochem., 11, 41.
[Banerjee 2011] Banerjee, B.; Sen, N.; Majumder, H.K. Identification of a functional type IA topoisomerase, LdTopIIIbeta, from kinetoplastid parasite Leishmania donovani (2011), Enzyme Res., 2011, 230542.
[Huang 2010] Huang, F.; He, Z.G. Characterization of an interplay between a Mycobacterium tuberculosis MazF homolog, Rv1495 and its sole DNA topoisomerase I (2010), Nucleic Acids Res., 38, 8219-8230.
[Godbole 2012] Godbole, A.A.; Leelaram, M.N.; Bhat, A.G.; Jain, P.; Nagaraja, V. Characterization of DNA topoisomerase I from Mycobacterium tuberculosis: DNA cleavage and religation properties and inhibition of its activity (2012), Arch. Biochem. Biophys., 528, 197-203.
[Tan 2016] Tan, K.; Cao, N.; Cheng, B.; Joachimiak, A.; Tse-Dinh, Y.C. Insights from the structure of Mycobacterium tuberculosis topoisomerase I with a novel protein fold (2016), J. Mol. Biol., 428, 182-193 .
[Garcia 2018] Garcia, M.T.; Carreno, D.; Tirado-Velez, J.M.; Ferrandiz, M.J.; Rodrigues, L.; Gracia, B.; Amblar, M.; Ainsa, J.A.; de la Campa, A.G. Boldine-derived alkaloids inhibit the activity of DNA topoisomerase I and growth of Mycobacterium tuberculosis (2018), Front. Microbiol., 9, 1659.